Kinetic measurements of one enzymatic reaction
Homo sapiens: steroid 17alpha-monooxygenase (EC 1.14.14.19).
  - forward direction; rate law Michaelis-Menten; recombinant; pH 7.4, 22 °C; concentration(Cytochrome b5) 1.5e-07 M, Km(17alpha-Hydroxyprogesterone) 5.09e-07 ± 9.9e-08 M, kcat 0.002167 ± 0.0005 s^-1, concentration(17alpha-Hydroxyprogesterone) 3e-08 to 1e-06 M, concentration(unknown compound) 1.74e-08 M, concentration(NADPH) 0.001 M
  - forward direction; rate law Michaelis-Menten; recombinant; pH 7.4, 22 °C; concentration(unknown compound) 1.74e-08 M, kcat 0.001667 ± 0.0001667 s^-1, concentration(17alpha-Hydroxyprogesterone) 3e-08 to 1e-06 M, concentration(Cytochrome b5) 1.5e-07 M, Km(17alpha-Hydroxyprogesterone) 6.6e-07 ± 2.6e-08 M, concentration(NADPH) 0.001 M
Xenopus laevis: steroid 17alpha-monooxygenase (EC 1.14.14.19).
  - forward direction; rate law Michaelis-Menten; recombinant; pH 7.4, 22 °C; concentration(NADPH) 0.001 M, Km(17alpha-Hydroxyprogesterone) 1.51e-07 ± 9e-09 M, concentration(17alpha-Hydroxyprogesterone) 3e-08 to 1e-06 M, concentration(unknown compound) 2e-09 M, concentration(Cytochrome b5) 1.5e-07 M, kcat 0.0355 ± 0.001167 s^-1

Reaction: NADPH + 17alpha-Hydroxyprogesterone <-> NADP+ + Androst-4-ene-3,17-dione (SABIO-RK)